Organism: Staphylococcus aureus (strain COL)

Member: tRNA (guanine-N(7)-)-methyltransferase, gene trmB (SACOL1798), UniProt Q9KWZ4, EC 2.1.1.33
  guanosine(46) in tRNA + S-adenosyl-L-methionine = N(7)-methylguanosine(46) in tRNA + S-adenosyl-L-homocysteine [RHEA:42708]
  Function: Catalyzes the formation of N(7)-methylguanine at position 46 (m7G46) in tRNA.
  Evidence for the pathway: by sequence model

Pathway: N(7)-methylguanine-tRNA biosynthesis (trna modification) in Staphylococcus aureus (strain COL).
